Pathway figure: Targeting Membrane Trafficking as a Strategy for Cancer Treatment
Paper: Targeting Membrane Trafficking as a Strategy for Cancer Treatment. Nydia Tejeda-Muñoz, et al. Vaccines (Basel). 2022 May;10(5):790. PMC9144176, F2

Caption: Wnt signaling involves macropinocytosis, V-ATPase, MVBs, membrane trafficking, and lysosomes. Sequestration of GSK3 is a vital step in the activation of the canonical Wnt pathway. When the Wnt ligands bind to the Fz receptor and the Lrp6 co-receptors (Step 1 in yellow), GSK3 is translocated into the membrane. It is then internalized into an early endosome and subsequently into MVBs (Step 2). The sequestration of GSK3 and the destruction complex activate the Wnt pathway (Step 3). Lysosomal activity is critical for dorsal development. Mimicking Wnt signaling with LiCl can dorsalize embryos, an effect that is even more pronounced with LiCl plus HCQ. Inhibiting lysosomal activity with BafA1 or Concanamycin A or interfering with the MVB formation with VPS4-EQ or HRS-MO ventralizes embryos. Wnt and cell adhesion are often active in the same processes and crosstalk between them exists by reciprocal regulation and sharing of components. Knowing how Wnt signaling and cell adhesion cooperate will improve our understanding of embryonic development decisions and carcinomas. Diagram based on findings reported in Tejeda—Muñoz et al., 2022, with permission from Proceeding of the National Academy of Science and Creative Commons.
